Organism: Chlorobium phaeobacteroides (strain DSM 266 / SMG 266 / 2430)

Member: Bifunctional protein FolD, gene folD (Cpha266_0997), UniProt A1BF67, EC 1.5.1.5, 3.5.4.9
  (6R)-5,10-methylene-5,6,7,8-tetrahydrofolate + NADP(+) = (6R)-5,10-methenyltetrahydrofolate + NADPH [RHEA:22812]
  (6R)-5,10-methenyltetrahydrofolate + H2O = (6R)-10-formyltetrahydrofolate + H(+) [RHEA:23700]
  Evidence for the pathway: by sequence model
Member: Serine hydroxymethyltransferase, gene glyA (Cpha266_0601), UniProt A1BE30, EC 2.1.2.1
  (6R)-5,10-methylene-5,6,7,8-tetrahydrofolate + glycine + H2O = (6S)-5,6,7,8-tetrahydrofolate + L-serine [RHEA:15481]
  Cofactors: pyridoxal 5'-phosphate
  Location: Cytoplasm
  Evidence for the pathway: by sequence model

Pathway: tetrahydrofolate interconversion (one-carbon metabolism) in Chlorobium phaeobacteroides (strain DSM 266 / SMG 266 / 2430).
